L-proline degradation into L-glutamate in Bacillus cereus (strain Q1)

Class: Amino-acid degradation

Sub-pathway: L-glutamate from L-proline
Step 2 of 2: 1-pyrroline-5-carboxylate dehydrogenase, gene rocA (BCQ_0360), UniProt B9J1L9, EC 1.2.1.88
  L-glutamate 5-semialdehyde + NAD(+) + H2O = L-glutamate + NADH + 2 H(+) [RHEA:30235]
  Evidence for the pathway: by sequence model
